Relations between molecules in a Homo sapiens pathway from INOH.
Pathway Commons derived these pairs by rule from the database's reactions. Any PMIDs belong to those reactions, and may not test the pair. Where INOH names a whole class, such as kinases, every member is listed, tested or not.

TRAF6 changes the state of MAP3K7 [PMID 8638164, 10702308, 10838074, 11323434, 11460167, 12217523 and 11 more].
Found in complexes with one another: IRAK1, MAP3K7, TAB1, TAB2, TRAF6 [PMID 10465784, 11460167, 12217523, 12242293, 12496252, 12620219 and 7 more].

Genes (5): IRAK1, MAP3K7, TAB1, TAB2, TRAF6

Pathway: IL-1_signaling(through_JNK_cascade)(canonical) ( IL-1 signaling pathway (through JNK cascade) )